ASH1 (SGD:S000001668)
GO-CAM causal activity model. Organism: Saccharomyces cerevisiae S288C.

Annotated activities:
- ASH1 has DNA-binding transcription repressor activity, RNA polymerase II-specific [mutant phenotype: PMID 11171979]
- ASH1 has cis-regulatory region sequence-specific DNA binding [direct assay: PMID 11171979]
- ASH1 acts in negative regulation of transcription by RNA polymerase II (part of negative regulation of mating type switching) [mutant phenotype: PMID 8625408]
- ASH1 acts in positive regulation of pseudohyphal growth by positive regulation of transcription from RNA polymerase II promoter [mutant phenotype: PMID 11046133]
- ASH1 has zinc ion binding [automatically integrated combinatorial: PMID 30358795]
Other statements:
- ASH1 (located in cellular bud) [direct assay: PMID 8625409]
- ASH1 (located in nucleus) [direct assay: PMID 8625409]
- ASH1 (part of Rpd3L complex) [high throughput direct assay: PMID 19040720]
- ASH1 (part of Rpd3L-Expanded complex) [high throughput direct assay: PMID 19040720]